YNCL0038W (SGD:S000006607)
Organism: Saccharomyces cerevisiae S288C
Type: Gene Ontology causal activity model

Annotated activities:
- YNCL0038W acts in translational elongation [curator inference: PMID 9023104]
- YNCL0038W has triplet codon-amino acid adaptor activity [match to sequence model: PMID 9023104]
Other statements:
- YNCL0038W (located in cytosol) [curator inference: PMID 9023104]